RHEA:29767: ABC-type methionine transporter

Enzyme classification: EC 7.4.2.11, ABC-type methionine transporter
Equation: D-methionine(out) + ATP + H2O = D-methionine(in) + ADP + phosphate + H(+)
Left side:
- D-methionine [D-methionine zwitterion] (outside): CHEBI:57932; formula C5H11NO2S, charge 0; SMILES CSCC[C@@H]([NH3+])C(=O)[O-]
- ATP [ATP(4−)]: CHEBI:30616; formula C10H12N5O13P3, charge -4; SMILES Nc1ncnc2c1ncn2[C@@H]1O[C@H](COP(=O)([O-])OP(=O)([O-])OP(=O)([O-])[O-])[C@@H](O)[C@H]1O
- H2O [water]: CHEBI:15377; formula H2O, charge 0; SMILES O
Right side:
- D-methionine [D-methionine zwitterion] (inside): CHEBI:57932; formula C5H11NO2S, charge 0; SMILES CSCC[C@@H]([NH3+])C(=O)[O-]
- ADP [ADP(3−)]: CHEBI:456216; formula C10H12N5O10P2, charge -3; SMILES Nc1ncnc2c1ncn2[C@@H]1O[C@H](COP(=O)([O-])OP(=O)([O-])[O-])[C@@H](O)[C@H]1O
- phosphate [hydrogenphosphate]: CHEBI:43474; formula HO4P, charge -2; SMILES O=P([O-])([O-])O
- H(+) [hydron]: CHEBI:15378; formula H, charge 1; SMILES [H+]
Reaction SMILES (left to right): CSCC[C@@H]([NH3+])C(=O)[O-].NC1=NC=NC2=C1N=CN2[C@@H]1O[C@H](COP(=O)([O-])OP(=O)([O-])OP(=O)([O-])[O-])[C@@H](O)[C@H]1O.[H]O[H]>>CSCC[C@@H]([NH3+])C(=O)[O-].NC1=NC=NC2=C1N=CN2[C@@H]1O[C@H](COP(=O)([O-])OP(=O)([O-])[O-])[C@@H](O)[C@H]1O.O=P([O-])([O-])O.[H+]
Status: approved, transport across a membrane, chemically balanced.
Gene Ontology function: GO:0033232 ABC-type D-methionine transporter activity
Cross-references: EcoCyc TRANS-RXN0-202; MetaCyc TRANS-RXN0-202
Specific form of: methionine(out) + ATP + H2O = methionine(in) + ADP + phosphate + H(+) (RHEA:32827)

Enzymes curated in Swiss-Prot (260 proteins, 197 organisms):
- Bacillus subtilis (strain 168): metN, Methionine import ATP-binding protein MetN (O32169; experimental; PMID:14990259)
- Escherichia coli (strain K12): metN, Methionine import ATP-binding protein MetN (P30750; experimental; PMID:12169620, PMID:12218041, PMID:12819857)
- Acinetobacter baylyi (strain ATCC 33305 / BD413 / ADP1): metN2, Methionine import ATP-binding protein MetN 2 (Q6F9P2; by sequence model); metN1, Methionine import ATP-binding protein MetN 1 (Q6FAN3; by sequence model)
- Agrobacterium fabrum (strain C58 / ATCC 33970) (Agrobacterium tumefaciens (strain C58)): metN, Methionine import ATP-binding protein MetN (Q8U7G2; by sequence model)
- Albidiferax ferrireducens (strain ATCC BAA-621 / DSM 15236 / T118) (Rhodoferax ferrireducens): metN, Methionine import ATP-binding protein MetN (Q21XK2; by sequence model)
- Aliivibrio fischeri (strain ATCC 700601 / ES114) (Vibrio fischeri): metN, Methionine import ATP-binding protein MetN (Q5E715; by sequence model)
- Bacillus anthracis: metN1, Methionine import ATP-binding protein MetN 1 (Q81VM2; by sequence model); metN3, Methionine import ATP-binding protein MetN 3 (Q81XL3; by sequence model); metN2, Methionine import ATP-binding protein MetN 2 (Q81ZF5; by sequence model)
- Bacillus cereus (strain ATCC 10987 / NRS 248): metN3, Methionine import ATP-binding protein MetN 3 (Q72Y96; by sequence model); metN2, Methionine import ATP-binding protein MetN 2 (Q73EL7; by sequence model); metN1, Methionine import ATP-binding protein MetN 1 (Q73F11; by sequence model)
- Bacillus cereus (strain ATCC 14579 / DSM 31 / CCUG 7414 / JCM 2152 / NBRC 15305 / NCIMB 9373 / NCTC 2599 / NRRL B-3711): metN3, Methionine import ATP-binding protein MetN 3 (Q815Y7; by sequence model); metN2, Methionine import ATP-binding protein MetN 2 (Q81IN8; by sequence model); metN1, Methionine import ATP-binding protein MetN 1 (Q81IZ6; by sequence model)
- Bacillus cereus (strain ZK / E33L): metN3, Methionine import ATP-binding protein MetN 3 (Q631Y4; by sequence model); metN2, Methionine import ATP-binding protein MetN 2 (Q63GR8; by sequence model); metN1, Methionine import ATP-binding protein MetN 1 (Q63H29; by sequence model)
- Bacillus licheniformis (strain ATCC 14580 / DSM 13 / JCM 2505 / CCUG 7422 / NBRC 12200 / NCIMB 9375 / NCTC 10341 / NRRL NRS-1264 / Gibson 46): metN2, Methionine import ATP-binding protein MetN 2 (Q65F80; by sequence model); metN1, Methionine import ATP-binding protein MetN 1 (Q65M34; by sequence model)
- Bacillus thuringiensis subsp. konkukian (strain 97-27): metN2, Methionine import ATP-binding protein MetN 2 (Q6HBS0; by sequence model); metN1, Methionine import ATP-binding protein MetN 1 (Q6HP89; by sequence model)
- Bartonella henselae (strain ATCC 49882 / DSM 28221 / CCUG 30454 / Houston 1) (Rochalimaea henselae): metN, Methionine import ATP-binding protein MetN (Q6G2E2; by sequence model)
- Bifidobacterium longum (strain NCC 2705): metN, Methionine import ATP-binding protein MetN (Q8G5P8; by sequence model)
- Bordetella avium (strain 197N): metN, Methionine import ATP-binding protein MetN (Q2KVK2; by sequence model)
- Bordetella bronchiseptica (strain ATCC BAA-588 / NCTC 13252 / RB50) (Alcaligenes bronchisepticus): metN, Methionine import ATP-binding protein MetN (Q7WFU9; by sequence model)
- Bordetella parapertussis (strain 12822 / ATCC BAA-587 / NCTC 13253): metN, Methionine import ATP-binding protein MetN (Q7W4E1; by sequence model)
- Bordetella pertussis (strain Tohama I / ATCC BAA-589 / NCTC 13251): metN, Methionine import ATP-binding protein MetN (Q7VV72; by sequence model)
- Bradyrhizobium diazoefficiens (strain JCM 10833 / BCRC 13528 / IAM 13628 / NBRC 14792 / USDA 110): metN, Methionine import ATP-binding protein MetN (Q89LP2; by sequence model)
- Brucella abortus (strain 2308): metN, Methionine import ATP-binding protein MetN (Q2YIV5; by sequence model)
- Brucella abortus biovar 1 (strain 9-941): metN, Methionine import ATP-binding protein MetN (Q579H8; by sequence model)
- Brucella melitensis biotype 1 (strain ATCC 23456 / CCUG 17765 / NCTC 10094 / 16M): metN, Methionine import ATP-binding protein MetN (Q8YD40; by sequence model)
- Brucella suis biovar 1 (strain 1330): metN, Methionine import ATP-binding protein MetN (Q8FV85; by sequence model)
- Burkholderia ambifaria (strain ATCC BAA-244 / DSM 16087 / CCUG 44356 / LMG 19182 / AMMD) (Burkholderia cepacia (strain AMMD)): metN2, Methionine import ATP-binding protein MetN 2 (Q0B6I6; by sequence model); metN1, Methionine import ATP-binding protein MetN 1 (Q0BH79; by sequence model)
- Burkholderia cenocepacia (strain HI2424): metN2, Methionine import ATP-binding protein MetN 2 (A0B344; by sequence model); metN1, Methionine import ATP-binding protein MetN 1 (A0K5N5; by sequence model)
- Burkholderia lata (strain ATCC 17760 / DSM 23089 / LMG 22485 / NCIMB 9086 / R18194 / 383): metN2, Methionine import ATP-binding protein MetN 2 (Q39AT4; by sequence model); metN1, Methionine import ATP-binding protein MetN 1 (Q39IE7; by sequence model)
- Burkholderia mallei (strain ATCC 23344): metN2, Methionine import ATP-binding protein MetN 2 (Q62B84; by sequence model); metN1, Methionine import ATP-binding protein MetN 1 (Q62M41; by sequence model)
- Burkholderia orbicola (strain AU 1054): metN2, Methionine import ATP-binding protein MetN 2 (Q1BR30; by sequence model); metN1, Methionine import ATP-binding protein MetN 1 (Q1BY14; by sequence model)
- Burkholderia pseudomallei (strain 1710b): metN2, Methionine import ATP-binding protein MetN 2 (Q3JHC9; by sequence model); metN1, Methionine import ATP-binding protein MetN 1 (Q3JPZ4; by sequence model)
- Burkholderia pseudomallei (strain K96243): metN2, Methionine import ATP-binding protein MetN 2 (Q63NI4; by sequence model); metN1, Methionine import ATP-binding protein MetN 1 (Q63S19; by sequence model)
- Burkholderia thailandensis (strain ATCC 700388 / DSM 13276 / CCUG 48851 / CIP 106301 / E264): metN, Methionine import ATP-binding protein MetN (Q2SY12; by sequence model)
- Campylobacter jejuni (strain RM1221): metN, Methionine import ATP-binding protein MetN (Q5HV18; by sequence model)
- Campylobacter jejuni subsp. jejuni serotype O:2 (strain ATCC 700819 / NCTC 11168): metN, Methionine import ATP-binding protein MetN (Q0PAB6; by sequence model)
- Carboxydothermus hydrogenoformans (strain ATCC BAA-161 / DSM 6008 / Z-2901): metN, Methionine import ATP-binding protein MetN (Q3A9G5; by sequence model)
- Caulobacter vibrioides (strain ATCC 19089 / CIP 103742 / CB 15) (Caulobacter crescentus): metN, Methionine import ATP-binding protein MetN (Q9A502; by sequence model)
- Cereibacter sphaeroides (strain ATCC 17023 / DSM 158 / JCM 6121 / CCUG 31486 / LMG 2827 / NBRC 12203 / NCIMB 8253 / ATH 2.4.1.) (Rhodobacter sphaeroides): metN, Methionine import ATP-binding protein MetN (Q3J1N0; by sequence model)
- Chlamydia abortus (strain DSM 27085 / S26/3) (Chlamydophila abortus): metN, Methionine import ATP-binding protein MetN (Q5L5Z1; by sequence model)
- Chlamydia caviae (strain ATCC VR-813 / DSM 19441 / 03DC25 / GPIC) (Chlamydophila caviae): metN, Methionine import ATP-binding protein MetN (Q823C4; by sequence model)
- Chlamydia felis (strain Fe/C-56) (Chlamydophila felis): metN, Methionine import ATP-binding protein MetN (Q254K9; by sequence model)
- Chlamydia pneumoniae (Chlamydophila pneumoniae): metN, Methionine import ATP-binding protein MetN (Q9Z8Q8; by sequence model)
- Chromohalobacter israelensis (strain ATCC BAA-138 / DSM 3043 / CIP 106854 / NCIMB 13768 / 1H11) (Chromohalobacter salexigens): metN, Methionine import ATP-binding protein MetN (Q1QVQ7; by sequence model)
- Clostridioides difficile (strain 630) (Peptoclostridium difficile): metN, Methionine import ATP-binding protein MetN (Q18C09; by sequence model)
- Clostridium acetobutylicum (strain ATCC 824 / DSM 792 / JCM 1419 / IAM 19013 / LMG 5710 / NBRC 13948 / NRRL B-527 / VKM B-1787 / 2291 / W): metN, Methionine import ATP-binding protein MetN (Q97KD5; by sequence model)
- Clostridium tetani (strain Massachusetts / E88): metN, Methionine import ATP-binding protein MetN (Q895C4; by sequence model)
- Corynebacterium diphtheriae (strain ATCC 700971 / NCTC 13129 / Biotype gravis): metN, Methionine import ATP-binding protein MetN (Q6NJ07; by sequence model)
- Corynebacterium efficiens (strain DSM 44549 / YS-314 / AJ 12310 / JCM 11189 / NBRC 100395): metN, Methionine import ATP-binding protein MetN (Q8FRX8; by sequence model)
- Corynebacterium glutamicum (strain ATCC 13032 / DSM 20300 / JCM 1318 / BCRC 11384 / CCUG 27702 / LMG 3730 / NBRC 12168 / NCIMB 10025 / NRRL B-2784 / 534): metN, Methionine import ATP-binding protein MetN (Q8NSN2; by sequence model)
- Corynebacterium jeikeium (strain K411): metN, Methionine import ATP-binding protein MetN (Q4JTG9; by sequence model)
- Coxiella burnetii (strain RSA 493 / Nine Mile phase I): metN, Methionine import ATP-binding protein MetN (Q83F44; by sequence model)
- Cupriavidus metallidurans (strain ATCC 43123 / DSM 2839 / NBRC 102507 / CH34) (Ralstonia metallidurans): metN, Methionine import ATP-binding protein MetN (Q1LQF6; by sequence model)
- Cupriavidus necator (strain ATCC 17699 / DSM 428 / KCTC 22496 / NCIMB 10442 / H16 / Stanier 337) (Ralstonia eutropha): metN, Methionine import ATP-binding protein MetN (Q0KDG3; by sequence model)
- Cupriavidus pinatubonensis (strain JMP 134 / LMG 1197) (Cupriavidus necator (strain JMP 134)): metN, Methionine import ATP-binding protein MetN (Q46Y69; by sequence model)
- Cutibacterium acnes (strain DSM 16379 / KPA171202) (Propionibacterium acnes): metN, Methionine import ATP-binding protein MetN (Q6A6X6; by sequence model)
- Desulfitobacterium hafniense (strain Y51): metN, Methionine import ATP-binding protein MetN (Q24QI5; by sequence model)
- Enterococcus faecalis (strain ATCC 700802 / V583): metN2, Methionine import ATP-binding protein MetN 2 (Q831K6; by sequence model); metN1, Methionine import ATP-binding protein MetN 1 (Q832Y6; by sequence model)
- Erwinia pyrifoliae (strain DSM 12162 / Ep1/96): metN, Methionine import ATP-binding protein MetN (Q8GEH7; by sequence model)
- Escherichia coli (strain UTI89 / UPEC): metN, Methionine import ATP-binding protein MetN (Q1RFY9; by sequence model)
- Escherichia coli O157:H7: metN, Methionine import ATP-binding protein MetN (P63356; by sequence model)
- Escherichia coli O6:H1 (strain CFT073 / ATCC 700928 / UPEC): metN, Methionine import ATP-binding protein MetN (P63355; by sequence model)
- Escherichia coli O6:K15:H31 (strain 536 / UPEC): metN, Methionine import ATP-binding protein MetN (Q0TLD2; by sequence model)
- Francisella tularensis subsp. holarctica (strain LVS): metN, Methionine import ATP-binding protein MetN (Q2A3Z2; by sequence model)
- Francisella tularensis subsp. holarctica (strain OSU18): metN, Methionine import ATP-binding protein MetN (Q0BMC9; by sequence model)
- Francisella tularensis subsp. tularensis (strain FSC 198): metN, Methionine import ATP-binding protein MetN (Q14H97; by sequence model)
- Francisella tularensis subsp. tularensis (strain SCHU S4 / Schu 4): metN, Methionine import ATP-binding protein MetN (Q5NFU5; by sequence model)
- Fusobacterium nucleatum subsp. nucleatum (strain ATCC 25586 / DSM 15643 / BCRC 10681 / CIP 101130 / JCM 8532 / KCTC 2640 / LMG 13131 / VPI 4355): metN, Methionine import ATP-binding protein MetN (Q8RFN2; by sequence model)
- Geobacillus kaustophilus (strain HTA426): metN, Methionine import ATP-binding protein MetN (Q5KVK2; by sequence model)
- Haemophilus ducreyi (strain 35000HP / ATCC 700724): metN, Methionine import ATP-binding protein MetN (Q7VM95; by sequence model)
- Haemophilus influenzae (strain 86-028NP): metN, Methionine import ATP-binding protein MetN (Q4QMH4; by sequence model)
- Haemophilus influenzae (strain ATCC 51907 / DSM 11121 / KW20 / Rd): metN, Methionine import ATP-binding protein MetN (P44785; by sequence model)
- Halalkalibacterium halodurans (strain ATCC BAA-125 / DSM 18197 / FERM 7344 / JCM 9153 / C-125) (Bacillus halodurans): metN, Methionine import ATP-binding protein MetN (Q9K789; by sequence model)
- Helicobacter acinonychis (strain Sheeba): metN, Methionine import ATP-binding protein MetN (Q17VE0; by sequence model)
- Helicobacter hepaticus (strain ATCC 51449 / 3B1): metN, Methionine import ATP-binding protein MetN (Q7VI92; by sequence model)
- Helicobacter pylori (strain ATCC 700392 / 26695) (Campylobacter pylori): metN, Methionine import ATP-binding protein MetN (O26096; by sequence model)
- Helicobacter pylori (strain HPAG1): metN, Methionine import ATP-binding protein MetN (Q1CR30; by sequence model)
- Helicobacter pylori (strain J99 / ATCC 700824) (Campylobacter pylori J99): metN, Methionine import ATP-binding protein MetN (Q9ZJ34; by sequence model)
- Histophilus somni (strain 129Pt) (Haemophilus somnus): metN, Methionine import ATP-binding protein MetN (Q0I5E9; by sequence model)
- Lacticaseibacillus paracasei (strain ATCC 334 / BCRC 17002 / CCUG 31169 / CIP 107868 / KCTC 3260 / NRRL B-441) (Lactobacillus paracasei): metN, Methionine import ATP-binding protein MetN (Q03A07; by sequence model)
- Lactiplantibacillus plantarum (strain ATCC BAA-793 / NCIMB 8826 / WCFS1) (Lactobacillus plantarum): metN2, Methionine import ATP-binding protein MetN 2 (Q88UV2; by sequence model); metN1, Methionine import ATP-binding protein MetN 1 (Q88WA5; by sequence model)
- Lactobacillus acidophilus (strain ATCC 700396 / NCK56 / N2 / NCFM): metN, Methionine import ATP-binding protein MetN (Q5FKL2; by sequence model)
- Lactobacillus delbrueckii subsp. bulgaricus (strain ATCC 11842 / DSM 20081 / BCRC 10696 / JCM 1002 / NBRC 13953 / NCIMB 11778 / NCTC 12712 / WDCM 00102 / Lb 14): metN, Methionine import ATP-binding protein MetN (Q1GAN9; by sequence model)
- Lactobacillus delbrueckii subsp. bulgaricus (strain ATCC BAA-365 / Lb-18): metN, Methionine import ATP-binding protein MetN (Q04B25; by sequence model)
- Lactobacillus gasseri (strain ATCC 33323 / DSM 20243 / BCRC 14619 / CIP 102991 / JCM 1131 / KCTC 3163 / NCIMB 11718 / NCTC 13722 / AM63): metN, Methionine import ATP-binding protein MetN (Q043Y8; by sequence model)
- Lactobacillus johnsonii (strain CNCM I-12250 / La1 / NCC 533): metN, Methionine import ATP-binding protein MetN (Q74IV9; by sequence model)
- Lactococcus lactis subsp. cremoris (strain MG1363): metN, Methionine import ATP-binding protein MetN (P0CI33; by sequence model)
- Lactococcus lactis subsp. cremoris (strain NZ9000): metN, Methionine import ATP-binding protein MetN (D8KFN1; by sequence model)
- Lactococcus lactis subsp. cremoris (strain SK11): metN, Methionine import ATP-binding protein MetN (Q032A0; by sequence model)
- Lactococcus lactis subsp. lactis (strain IL1403) (Streptococcus lactis): metN, Methionine import ATP-binding protein MetN (Q9CIN4; by sequence model)
- Latilactobacillus sakei subsp. sakei (strain 23K) (Lactobacillus sakei subsp. sakei): metN, Methionine import ATP-binding protein MetN (Q38WL5; by sequence model)
- Legionella pneumophila (strain Lens): metN, Methionine import ATP-binding protein MetN (Q5WVL8; by sequence model)
- Legionella pneumophila (strain Paris): metN, Methionine import ATP-binding protein MetN (Q5X484; by sequence model)
- Legionella pneumophila subsp. pneumophila (strain Philadelphia 1 / ATCC 33152 / DSM 7513): metN, Methionine import ATP-binding protein MetN (Q5ZUG5; by sequence model)
- Leifsonia xyli subsp. xyli (strain CTCB07): metN, Methionine import ATP-binding protein MetN (Q6AE21; by sequence model)
- Leuconostoc mesenteroides subsp. mesenteroides (strain ATCC 8293 / DSM 20343 / BCRC 11652 / CCM 1803 / JCM 6124 / NCDO 523 / NBRC 100496 / NCIMB 8023 / NCTC 12954 / NRRL B-1118 / 37Y): metN, Methionine import ATP-binding protein MetN (Q03Z27; by sequence model)
- Levilactobacillus brevis (strain ATCC 367 / BCRC 12310 / CIP 105137 / JCM 1170 / LMG 11437 / NCIMB 947 / NCTC 947) (Lactobacillus brevis): metN, Methionine import ATP-binding protein MetN (Q03P57; by sequence model)
- Ligilactobacillus salivarius (strain UCC118) (Lactobacillus salivarius): metN, Methionine import ATP-binding protein MetN (Q1WVG9; by sequence model)
- Listeria innocua serovar 6a (strain ATCC BAA-680 / CLIP 11262): metN2, Methionine import ATP-binding protein MetN 2 (Q928L8; by sequence model); metN1, Methionine import ATP-binding protein MetN 1 (Q92EZ6; by sequence model)
- Listeria monocytogenes serotype 4b (strain F2365): metN2, Methionine import ATP-binding protein MetN 2 (Q71X09; by sequence model); metN1, Methionine import ATP-binding protein MetN 1 (Q724C0; by sequence model)
- Listeria monocytogenes serovar 1/2a (strain ATCC BAA-679 / EGD-e): metN2, Methionine import ATP-binding protein MetN 2 (Q8Y4L8; by sequence model); metN1, Methionine import ATP-binding protein MetN 1 (Q8YA75; by sequence model)
- Mannheimia succiniciproducens (strain KCTC 0769BP / MBEL55E): metN, Methionine import ATP-binding protein MetN (Q65VG9; by sequence model)
- Mesorhizobium japonicum (strain LMG 29417 / CECT 9101 / MAFF 303099) (Mesorhizobium loti (strain MAFF 303099)): metN, Methionine import ATP-binding protein MetN (Q98DA2; by sequence model)
- Mycobacterium sp. (strain MCS): metN, Methionine import ATP-binding protein MetN (Q1B677; by sequence model)
- Myxococcus xanthus (strain DK1622): metN, Methionine import ATP-binding protein MetN (Q1DDP4; by sequence model)
- Nocardia farcinica (strain IFM 10152): metN, Methionine import ATP-binding protein MetN (Q5YRD1; by sequence model)
- Oceanobacillus iheyensis (strain DSM 14371 / CIP 107618 / JCM 11309 / KCTC 3954 / HTE831): metN4, Methionine import ATP-binding protein MetN 4 (Q8ELA5; by sequence model); metN3, Methionine import ATP-binding protein MetN 3 (Q8ELQ6; by sequence model); metN2, Methionine import ATP-binding protein MetN 2 (Q8ENU2; by sequence model); metN1, Methionine import ATP-binding protein MetN 1 (Q8EPK1; by sequence model)
- Oenococcus oeni (strain ATCC BAA-331 / PSU-1): metN2, Methionine import ATP-binding protein MetN 2 (Q04DA7; by sequence model); metN1, Methionine import ATP-binding protein MetN 1 (Q04F14; by sequence model)
- Paraburkholderia xenovorans (strain LB400): metN2, Methionine import ATP-binding protein MetN 2 (Q13LD8; by sequence model); metN1, Methionine import ATP-binding protein MetN 1 (Q13VD7; by sequence model)
- Pasteurella multocida (strain Pm70): metN, Methionine import ATP-binding protein MetN (Q9CK97; by sequence model)
- Pectobacterium atrosepticum (strain SCRI 1043 / ATCC BAA-672) (Erwinia carotovora subsp. atroseptica): metN3, Methionine import ATP-binding protein MetN 3 (Q6D1C4; by sequence model); metN2, Methionine import ATP-binding protein MetN 2 (Q6D3Q6; by sequence model); metN1, Methionine import ATP-binding protein MetN 1 (Q6D5H7; by sequence model)
- Photobacterium profundum (strain SS9): metN, Methionine import ATP-binding protein MetN (Q6LN52; by sequence model)
- Photorhabdus laumondii subsp. laumondii (strain DSM 15139 / CIP 105565 / TT01) (Photorhabdus luminescens subsp. laumondii): metN, Methionine import ATP-binding protein MetN (Q7N8M2; by sequence model)
- Polaromonas sp. (strain JS666 / ATCC BAA-500): metN, Methionine import ATP-binding protein MetN (Q12B04; by sequence model)
- Protochlamydia amoebophila (strain UWE25): metN, Methionine import ATP-binding protein MetN (Q6ME20; by sequence model)
- Pseudomonas aeruginosa (strain ATCC 15692 / DSM 22644 / CIP 104116 / JCM 14847 / LMG 12228 / 1C / PRS 101 / PAO1): metN2, Methionine import ATP-binding protein MetN 2 (Q9HT70; by sequence model); metN1, Methionine import ATP-binding protein MetN 1 (Q9I1C8; by sequence model)
- Pseudomonas aeruginosa (strain UCBPP-PA14): metN2, Methionine import ATP-binding protein MetN 2 (Q02DK6; by sequence model); metN1, Methionine import ATP-binding protein MetN 1 (Q02ME3; by sequence model)
- Pseudomonas entomophila (strain DSM 28517 / CCUG 61470 / CECT 7985 / L48): metN1, Methionine import ATP-binding protein MetN 1 (Q1IGN4; by sequence model); metN2, Methionine import ATP-binding protein MetN 2 (Q1IGZ0; by sequence model)
- Pseudomonas fluorescens (strain ATCC BAA-477 / NRRL B-23932 / Pf-5): metN3, Methionine import ATP-binding protein MetN 3 (Q4KBU0; by sequence model); metN2, Methionine import ATP-binding protein MetN 2 (Q4KK46; by sequence model); metN1, Methionine import ATP-binding protein MetN 1 (Q4KKK8; by sequence model)
- Pseudomonas fluorescens (strain Pf0-1): metN2, Methionine import ATP-binding protein MetN 2 (Q3KJS6; by sequence model); metN1, Methionine import ATP-binding protein MetN 1 (Q3KK97; by sequence model)
- Pseudomonas putida (strain ATCC 47054 / DSM 6125 / CFBP 8728 / NCIMB 11950 / KT2440): metN2, Methionine import ATP-binding protein MetN 2 (Q88RB3; by sequence model); metN1, Methionine import ATP-binding protein MetN 1 (Q88RL5; by sequence model)
- Pseudomonas savastanoi pv. phaseolicola (strain 1448A / Race 6) (Pseudomonas syringae pv. phaseolicola (strain 1448A / Race 6)): metN2, Methionine import ATP-binding protein MetN 2 (Q48PN3; by sequence model); metN1, Methionine import ATP-binding protein MetN 1 (Q48PU6; by sequence model)
- Pseudomonas syringae pv. syringae (strain B728a): metN2, Methionine import ATP-binding protein MetN 2 (Q4ZZK0; by sequence model); metN1, Methionine import ATP-binding protein MetN 1 (Q4ZZR8; by sequence model)
- Pseudomonas syringae pv. tomato (strain ATCC BAA-871 / DC3000): metN2, Methionine import ATP-binding protein MetN 2 (Q87UN4; by sequence model); metN1, Methionine import ATP-binding protein MetN 1 (Q87UV4; by sequence model)
- Ralstonia nicotianae (strain ATCC BAA-1114 / GMI1000) (Ralstonia solanacearum): metN, Methionine import ATP-binding protein MetN (Q8Y0X3; by sequence model)
- Rhizobium etli (strain ATCC 51251 / DSM 11541 / JCM 21823 / NBRC 15573 / CFN 42): metN, Methionine import ATP-binding protein MetN (Q2K284; by sequence model)
- Rhizobium johnstonii (strain DSM 114642 / LMG 32736 / 3841) (Rhizobium leguminosarum bv. viciae): metN, Methionine import ATP-binding protein MetN (Q1M8E0; by sequence model)
- Rhizobium meliloti (strain 1021) (Ensifer meliloti) (Sinorhizobium meliloti): metN, Methionine import ATP-binding protein MetN (Q92LX3; by sequence model)
- Rhodococcus jostii (strain RHA1): metN2, Methionine import ATP-binding protein MetN 2 (Q0SFW6; by sequence model); metN1, Methionine import ATP-binding protein MetN 1 (Q0SFY5; by sequence model)
- Rhodopseudomonas palustris (strain ATCC BAA-98 / CGA009): metN2, Methionine import ATP-binding protein MetN 2 (Q6N798; by sequence model); metN1, Methionine import ATP-binding protein MetN 1 (Q6N9W0; by sequence model)
- Rhodopseudomonas palustris (strain BisA53): metN, Methionine import ATP-binding protein MetN (Q07LR5; by sequence model)
- Rhodopseudomonas palustris (strain BisB18): metN, Methionine import ATP-binding protein MetN (Q21BU8; by sequence model)
- Rhodopseudomonas palustris (strain BisB5): metN, Methionine import ATP-binding protein MetN (Q134N9; by sequence model)
- Rhodospirillum rubrum (strain ATCC 11170 / ATH 1.1.1 / DSM 467 / LMG 4362 / NCIMB 8255 / S1): metN, Methionine import ATP-binding protein MetN (Q2RWA3; by sequence model)
- Salmonella choleraesuis (strain SC-B67): metN2, Methionine import ATP-binding protein MetN 2 (Q57S53; by sequence model); metN1, Methionine import ATP-binding protein MetN 1 (Q57T09; by sequence model)
- Salmonella enteritidis: metN, Methionine import ATP-binding protein MetN (Q9S4Z0; by sequence model)
- Salmonella paratyphi A (strain ATCC 9150 / SARB42): metN2, Methionine import ATP-binding protein MetN 2 (Q5PCG9; by sequence model); metN1, Methionine import ATP-binding protein MetN 1 (Q5PID0; by sequence model)
- Salmonella typhi: metN2, Methionine import ATP-binding protein MetN 2 (Q8Z8R5; by sequence model); metN1, Methionine import ATP-binding protein MetN 1 (Q8Z990; by sequence model)
- Salmonella typhimurium (strain LT2 / SGSC1412 / ATCC 700720): metN2, Methionine import ATP-binding protein MetN 2 (Q8ZR89; by sequence model); metN1, Methionine import ATP-binding protein MetN 1 (Q8ZRM9; by sequence model)
- Shigella boydii serotype 4 (strain Sb227): metN, Methionine import ATP-binding protein MetN (Q325U1; by sequence model)
- Shigella dysenteriae serotype 1 (strain Sd197): metN, Methionine import ATP-binding protein MetN (Q32JQ8; by sequence model)
- Shigella flexneri: metN, Methionine import ATP-binding protein MetN (Q83MC5; by sequence model)
- Shigella flexneri serotype 5b (strain 8401): metN, Methionine import ATP-binding protein MetN (Q0T810; by sequence model)
- Shigella sonnei (strain Ss046): metN, Methionine import ATP-binding protein MetN (Q3Z5F8; by sequence model)
- Shouchella clausii (strain KSM-K16) (Alkalihalobacillus clausii): metN3, Methionine import ATP-binding protein MetN 3 (Q5WDP1; by sequence model); metN2, Methionine import ATP-binding protein MetN 2 (Q5WJP0; by sequence model); metN1, Methionine import ATP-binding protein MetN 1 (Q5WKL3; by sequence model)
- Sodalis glossinidius (strain morsitans): metN, Methionine import ATP-binding protein MetN (Q2NRN5; by sequence model)
- Staphylococcus aureus (strain COL): metN2, Methionine import ATP-binding protein MetN 2 (Q5HHK4; by sequence model); metN1, Methionine import ATP-binding protein MetN 1 (Q5HIL5; by sequence model)
- Staphylococcus aureus (strain MRSA252): metN2, Methionine import ATP-binding protein MetN 2 (Q6GIH9; by sequence model); metN1, Methionine import ATP-binding protein MetN 1 (Q6GJL2; by sequence model)
- Staphylococcus aureus (strain MSSA476): metN2, Methionine import ATP-binding protein MetN 2 (Q6GB18; by sequence model); metN1, Methionine import ATP-binding protein MetN 1 (Q6GC27; by sequence model)
- Staphylococcus aureus (strain MW2): metN2, Methionine import ATP-binding protein MetN 2 (Q8NXH5; by sequence model); metN1, Methionine import ATP-binding protein MetN 1 (Q8NY21; by sequence model)
- Staphylococcus aureus (strain Mu50 / ATCC 700699): metN2, Methionine import ATP-binding protein MetN 2 (Q99VG8; by sequence model); metN1, Methionine import ATP-binding protein MetN 1 (Q99WE1; by sequence model)
- Staphylococcus aureus (strain N315): metN2, Methionine import ATP-binding protein MetN 2 (Q7A6M2; by sequence model); metN1, Methionine import ATP-binding protein MetN 1 (Q7A7E3; by sequence model)
- Staphylococcus aureus (strain NCTC 8325 / PS 47): metN2, Methionine import ATP-binding protein MetN 2 (Q2FZZ2; by sequence model); metN1, Methionine import ATP-binding protein MetN 1 (Q2G0V2; by sequence model)
- Staphylococcus aureus (strain USA300): metN2, Methionine import ATP-binding protein MetN 2 (Q2FII2; by sequence model); metN1, Methionine import ATP-binding protein MetN 1 (Q2FJI0; by sequence model)
- Staphylococcus aureus (strain bovine RF122 / ET3-1): metN1, Methionine import ATP-binding protein MetN 1 (Q2YVT7; by sequence model); metN2, Methionine import ATP-binding protein MetN 2 (Q2YWP2; by sequence model)
- Staphylococcus epidermidis (strain ATCC 12228 / FDA PCI 1200): metN2, Methionine import ATP-binding protein MetN 2 (Q8CQS7; by sequence model); metN1, Methionine import ATP-binding protein MetN 1 (Q8CTB2; by sequence model)
- Staphylococcus epidermidis (strain ATCC 35984 / DSM 28319 / BCRC 17069 / CCUG 31568 / BM 3577 / RP62A): metN2, Methionine import ATP-binding protein MetN 2 (Q5HQQ9; by sequence model); metN1, Methionine import ATP-binding protein MetN 1 (Q5HRU5; by sequence model)
- Staphylococcus haemolyticus (strain JCSC1435): metN, Methionine import ATP-binding protein MetN (Q4L4R9; by sequence model)
- Staphylococcus saprophyticus subsp. saprophyticus (strain ATCC 15305 / DSM 20229 / NCIMB 8711 / NCTC 7292 / S-41): metN, Methionine import ATP-binding protein MetN (Q49W48; by sequence model)
- Streptococcus agalactiae serotype III (strain NEM316): metN, Methionine import ATP-binding protein MetN (Q8E3S0; by sequence model)
- Streptococcus agalactiae serotype Ia (strain ATCC 27591 / A909 / CDC SS700): metN, Methionine import ATP-binding protein MetN (Q3JZP8; by sequence model)
- Streptococcus agalactiae serotype V (strain ATCC BAA-611 / 2603 V/R): metN, Methionine import ATP-binding protein MetN (Q8DY54; by sequence model)
- Streptococcus mutans serotype c (strain ATCC 700610 / UA159): metN, Methionine import ATP-binding protein MetN (Q93DA2; by sequence model)
- Streptococcus pneumoniae (strain ATCC BAA-255 / R6): metN, Methionine import ATP-binding protein MetN (Q8DRF9; by sequence model)
- Streptococcus pneumoniae serotype 4 (strain ATCC BAA-334 / TIGR4): metN, Methionine import ATP-binding protein MetN (Q97T09; by sequence model)
- Streptococcus pyogenes serotype M1: metN, Methionine import ATP-binding protein MetN (Q9A1E3; by sequence model)
- Streptococcus pyogenes serotype M12 (strain MGAS2096): metN, Methionine import ATP-binding protein MetN (Q1JDG6; by sequence model)
- Streptococcus pyogenes serotype M12 (strain MGAS9429): metN, Methionine import ATP-binding protein MetN (Q1JNE0; by sequence model)
- Streptococcus pyogenes serotype M18 (strain MGAS8232): metN, Methionine import ATP-binding protein MetN (Q8P2K6; by sequence model)
- Streptococcus pyogenes serotype M2 (strain MGAS10270): metN, Methionine import ATP-binding protein MetN (Q1JII9; by sequence model)
- Streptococcus pyogenes serotype M28 (strain MGAS6180): metN, Methionine import ATP-binding protein MetN (Q48V78; by sequence model)
- Streptococcus pyogenes serotype M3 (strain ATCC BAA-595 / MGAS315): metN, Methionine import ATP-binding protein MetN (P0CZ30; by sequence model)
- Streptococcus pyogenes serotype M3 (strain SSI-1): metN, Methionine import ATP-binding protein MetN (P0CZ31; by sequence model)
- Streptococcus pyogenes serotype M4 (strain MGAS10750): metN, Methionine import ATP-binding protein MetN (Q1J8E4; by sequence model)
- Streptococcus pyogenes serotype M6 (strain ATCC BAA-946 / MGAS10394): metN, Methionine import ATP-binding protein MetN (Q5XDS8; by sequence model)
- Streptococcus thermophilus (strain ATCC BAA-250 / LMG 18311): metN, Methionine import ATP-binding protein MetN (Q5M5Z2; by sequence model)
- Streptococcus thermophilus (strain CNRZ 1066): metN, Methionine import ATP-binding protein MetN (Q5M1F6; by sequence model)
- Streptomyces avermitilis (strain ATCC 31267 / DSM 46492 / JCM 5070 / NBRC 14893 / NCIMB 12804 / NRRL 8165 / MA-4680): metN, Methionine import ATP-binding protein MetN (Q827Y0; by sequence model)
- Streptomyces coelicolor (strain ATCC BAA-471 / A3(2) / M145): metN, Methionine import ATP-binding protein MetN (Q9L1C3; by sequence model)
- Streptomyces griseus: metN, Methionine import ATP-binding protein MetN (Q53I83; by sequence model)
- Symbiobacterium thermophilum (strain DSM 24528 / JCM 14929 / IAM 14863 / T): metN, Methionine import ATP-binding protein MetN (Q67SV5; by sequence model)
- Syntrophomonas wolfei subsp. wolfei (strain DSM 2245B / Goettingen): metN, Methionine import ATP-binding protein MetN (Q0AU85; by sequence model)
- Thermobifida fusca (strain YX): metN, Methionine import ATP-binding protein MetN (Q47RE8; by sequence model)
- Vibrio cholerae serotype O1 (strain ATCC 39315 / El Tor Inaba N16961): metN, Methionine import ATP-binding protein MetN (Q9KTJ5; by sequence model)
- Vibrio parahaemolyticus serotype O3:K6 (strain RIMD 2210633): metN, Methionine import ATP-binding protein MetN (Q87RS1; by sequence model)
- Vibrio vulnificus (strain CMCP6): metN, Methionine import ATP-binding protein MetN (Q8DFC3; by sequence model)
- Vibrio vulnificus (strain YJ016): metN, Methionine import ATP-binding protein MetN (Q7MN25; by sequence model)
- Wolinella succinogenes (strain ATCC 29543 / DSM 1740 / CCUG 13145 / JCM 31913 / LMG 7466 / NCTC 11488 / FDC 602W) (Vibrio succinogenes): metN, Methionine import ATP-binding protein MetN (Q7M816; by sequence model)
- Xanthomonas campestris pv. campestris (strain 8004): metN, Methionine import ATP-binding protein MetN (Q4UQD2; by sequence model)
- Xanthomonas campestris pv. campestris (strain ATCC 33913 / DSM 3586 / NCPPB 528 / LMG 568 / P 25): metN, Methionine import ATP-binding protein MetN (Q8P4S7; by sequence model)
- Xanthomonas citri pv. citri (strain 306): metN, Methionine import ATP-binding protein MetN (Q8PGE8; by sequence model)
- Xanthomonas euvesicatoria pv. vesicatoria (strain 85-10) (Xanthomonas campestris pv. vesicatoria): metN, Methionine import ATP-binding protein MetN (Q3BNZ3; by sequence model)
- Xanthomonas oryzae pv. oryzae (strain KACC10331 / KXO85): metN, Methionine import ATP-binding protein MetN (Q5H503; by sequence model)
- Xanthomonas oryzae pv. oryzae (strain MAFF 311018): metN, Methionine import ATP-binding protein MetN (Q2P7S3; by sequence model)
- Xylella fastidiosa (strain 9a5c): metN, Methionine import ATP-binding protein MetN (Q9PF03; by sequence model)
- Xylella fastidiosa (strain Temecula1 / ATCC 700964): metN, Methionine import ATP-binding protein MetN (Q87AL9; by sequence model)
- Yersinia pestis: metN2, Methionine import ATP-binding protein MetN 2 (Q7CHF8; by sequence model); metN1, Methionine import ATP-binding protein MetN 1 (Q8ZH38; by sequence model)
- Yersinia pestis bv. Antiqua (strain Antiqua): metN2, Methionine import ATP-binding protein MetN 2 (Q1C970; by sequence model); metN1, Methionine import ATP-binding protein MetN 1 (Q1CAK4; by sequence model)
- Yersinia pestis bv. Antiqua (strain Nepal516): metN2, Methionine import ATP-binding protein MetN 2 (Q1CFH7; by sequence model); metN1, Methionine import ATP-binding protein MetN 1 (Q1CG91; by sequence model)
- Yersinia pseudotuberculosis serotype I (strain IP32953): metN2, Methionine import ATP-binding protein MetN 2 (Q667L9; by sequence model); metN1, Methionine import ATP-binding protein MetN 1 (Q66CQ3; by sequence model)

Literature: PMID:12819857
